NFKBIL1 (nuclear factor of kappa light polypeptide gene enhancer in B-cells inhibitor-like 1)
Signalling relations curated in SPIKE. Organism: Homo sapiens.

- Interacts with: PNN (Y2H) [PMID 17145710, 17353931]; KRT77 (Y2H) [PMID 17145710, 17353931]; MRPS34 (Y2H) [PMID 17145710, 17353931]; SRPX (IP) [PMID 17353931]; RFXANK (IP) [PMID 17353931]; RNPS1 (Y2H) [PMID 17145710]; MRPL44 (Y2H) [PMID 17145710, 17353931]; LUC7L (Y2H) [PMID 17145710, 17353931]; MRPS22 (Y2H) [PMID 17145710, 17353931]; GEMIN4 (Y2H) [PMID 17145710, 17353931]; MRPS18B (IP) [PMID 17353931]